Organism: Helicobacter felis (strain ATCC 49179 / CCUG 28539 / NCTC 12436 / CS1)

Sub-pathway: CO(2) and NH(3) from urea (urease route)
Step 1 of 1: Urease subunit beta, gene ureB (Hfelis_11980), UniProt Q08716, EC 3.5.1.5
  urea + 2 H2O + H(+) = hydrogencarbonate + 2 NH4(+) [RHEA:20557]
  Cofactors: Ni cation
  Location: Cytoplasm
  Evidence for the pathway: by sequence model

Pathway: urea degradation (nitrogen metabolism) in Helicobacter felis (strain ATCC 49179 / CCUG 28539 / NCTC 12436 / CS1).
